LINC00307 (Homo sapiens): relations recorded in Comparative Toxicogenomics Database

LINC00307 is affected by aflatoxin B1 [PMID 30157460]; malathion [PMID 37047231]; permethrin [PMID 37047231].